MNXR202632: reaction in the MetaNetX namespace

Reaction: 5-(3-methylguanidino)-2-oxopentanoate + glycine = N(omega)-methyl-L-arginine + glyoxylate
Mass and charge balanced.
Compounds:
- 5-(3-methylguanidino)-2-oxopentanoate (MNXM1379811; chebi:197314), C7H13N3O3, charge 0, SMILES CNC(=[NH2+])NCCCC(=O)C(=O)[O-]
- glycine (MNXM29; chebi:57305), C2H5NO2, charge 0, SMILES [NH3+]CC(=O)[O-]
- N(omega)-methyl-L-arginine (MNXM6339; chebi:114953), C7H17N4O2, charge 1, SMILES CNC(=[NH2+])NCCC[C@H]([NH3+])C(=O)[O-]
- glyoxylate (MNXM69; chebi:36655), C2HO3, charge -1, SMILES O=CC(=O)[O-]

The same reaction in each source database:
- Rhea 77323: N(omega)-methyl-L-arginine + glyoxylate = 5-(3-methylguanidino)-2-oxopentanoate + glycine
